Pathway figure: Folic acid metabolism and 5-MTHF transport across the choroid plexus epithelium in the brain
Paper: Pharmacoresistant Epilepsy in Childhood: Think of the Cerebral Folate Deficiency, a Treatable Disease. Sarah Mafi, et al. Brain Sci. 2020 Nov;10(11):762. PMC7690394, F1
Automatic matches of the figure's words to Homo sapiens gene names (unchecked): DHFR, MTHFS, HLA-DRB1, MTHFR

Caption: Folic acid metabolism and 5-MTHF transport across the choroid plexus epithelium in the brain. Red arrows and red crosses indicate the alternative pathway induced by FRα deficiency. Blue arrows indicate effects of folinic acid treatment. KEYS: 5-MTHF: 5-methylenetetrahydrofolate; B6: Vitamin B6; B12: Vitamin B12; CSF: cerebrospinal fluid; DHFR: dihydrofolate reductase; FRα: receptor of folate alpha; Gly: glycine; GSH: glutathione reduced states; GSSG: Glutathione oxidized states; MS: methionine synthase; MTHFD: methylenetetrahydrofolate dehydrogenase; MTHFR: methylenetetrahydrofolate reductase; MTHFS: methylenetetrahydrofolate synthetase; PC: phosphatidylcholine; PCFT: proton coupled folate transporter; PI: phosphatidylinositol; RFC: reduced folate carrier; SAH: S-adenosyl homocysteine; SAM: S-adenosyl-methionine; Ser: Serine; SHMT: serine-hydroxy methyl transferase; SM: sphingomyelin.
